SEED subsystem: Glutathione-regulated potassium-efflux system and associated functions

General overview:
KefC is a glutathione-gated K(+)-efflux system that is widespread in Gram-negative bacteria and which plays a role in the protection of cells from the toxic effects of electrophilic reagents.KefC protein is composed of one or more identical subunits that interact in the membrane.KefB and KefC systems are gated by glutathione metabolites (such as N-ethylmaleimide (NEM)) and that the degree to which they are activated is dependent upon the nature of the substituent on the sulphydryl group.
We can expect that homologs to KefC,B,KL are responsible for glutathione dependent efflux in other bacteria as weel.
We included several other potassium efflux and uptake related function into this SS to have a more general pisture about potassium homeostases in those organisms.
KefA, MSC may be responsible for mechanosensitive potassium efflux,
kup (high sensitive K intake system) and TrkA -low sensetivity homologs may be induced by potassium deprivation. The latter is also required for serum, protamine, and some antibiotics resistance in a number of pathogenes.
Associated functions ( from gene coupling) are also included in this subsystem. You can avoid looking at them by selecting a subset 'main_K_related_functions')

(For additional information see: J Membr Biol. 1996 Mar;150(2):143-52.coli.
Mol Microbiol. 2002 Jan;43(2):521-36.)


References and additional notes:

Elmore MJ, Lamb AJ, Ritchie GY, Douglas RM, Munro A, Gajewska A, Booth IR.
Activation of potassium efflux from Escherichia coli by glutathione metabolites.
Mol Microbiol. 1990 Mar;4(3):405-12.

DNA Seq. 2002 Dec;13(6):375-81.
Cloning and characterization of a gene encoding glutathione-regulated potassium-efflux system protein KefKL from the endosymbiont Wolbachia.

Kang L, Zhu H, Cheng Q, Zhou W, Sun L, Cai L, Ma X, Chen C, Zhao S, Li C.
Mol Microbiol. 1991 Mar;5(3):607-16.
The cloning and DNA sequence of the gene for the glutathione-regulated potassium-efflux system KefC of Escherichia coli.

Munro AW, Ritchie GY, Lamb AJ, Douglas RM, BoothIR.
Low affinity K-efflux (TrkA) and K-peptide transporter:sap_operon (alternative K transporters) http://www.pubmedcentral.gov/articlerender.fcgi?tool=pmcentrez&artid=395316

YRKL-homology to KefF, other clusters. Function??
There are flavodoxines in KefF clusters as well

Identification of an Ancillary Protein, YabF, Required for Activity of the KefC Glutathione-Gated Potassium Efflux System in Escherichia coli.
Miller S, Ness LS, Wood CM, Fox BC, Booth IR.
J Bacteriol. 2000 Nov; 182(22): 6536-6540.

Nucleotide sequence and 3'-end deletion studies indicate that the K(+)-uptake protein kup from Escherichia coli is composed of a hydrophobic core linked to a large and partially essential hydrophilic C terminus.Schleyer M, Bakker EP.J Bacteriol. 1993 Nov; 175(21): 6925-6931.
PMCID: 206818

Membrane topology and multimeric structure of a mechanosensitive channel protein of Escherichia coli.
Blount P, Sukharev SI, Moe PC, Schroeder MJ, Guy HR, Kung C.
EMBO J. 1996 Sep 16; 15(18): 4798-4805.

McLaggan D, Jones MA, Gouesbet G, Levina N, Lindey S, Epstein W, Booth IR. Analysis of the kefA2 mutation suggests that KefA is a cation-specific channel involved in osmotic adaptation in Escherichia coli.
Mol Microbiol. 2002 Jan;43(2):521-36.

Cui C, Adler J. Effect of mutation of potassium-efflux system, KefA, on mechanosensitive channels in the cytoplasmic membrane of Escherichia coli.
J Membr Biol. 1996 Mar;150(2):143-52.

Chen YC, Chuang YC, Chang CC, Jeang CL, Chang MC. A K+ yptake protein, TrkA, is required for serum, protamine, and polymyxin B resistance in Vibrio vulnificus.
Infect Immun. 2004 Feb;72(2):629-36.

In Yersinia and Serratia there are no kefC. Homolog of KefG: NAD(P)H oxidoreductase YRKL (EC 1.6.99.-) ; Putative NADPH-quinone reductase (modulator of drug activity B) ; Flavodoxin 2 is clustered to anaerobic functions:Ribonucleotide reductase of class III (anaerobic). KefC is expected to be upregulated anaerobically in correlation with FNR activation (??).

Nitric oxide effect is also linked to Zn metabolism alterations, as it dismiss Zn from Zn-containing enzymes.(One of many references: Bossy-Wetzel E, Talantova MV, Lee WD, Scholzke MN, Harrop A, Mathews E, Gotz T, Han J, Ellisman MH, Perkins GA, Lipton SA. Crosstalk between nitric oxide and zinc pathways to neuronal cell death involving mitochondrial dysfunction and p38-activated K+ channels.) There is Hypothetical Zn-containing oxidoreductase in FNR-like cluster. I annotated it as:Bifunctional protein: zinc-containing alcohol dehydrogenase; quinone oxidoreductase ( NADPH:quinone reductase) (EC 1.1.1.-) ; Similar to arginate lyase (The last annotation comes from uniprot and I desided to keep it). Function of this enzyme??

cAMP and PDE are coupled to Sulfate , sulfide reductases in Vibrio and Pho.pro.

MarR and NNR-cases of fusion!

Rubredoxin=-Rubredoxin-type Fe(Cys)4 protein

Arginase: Pantopoulos K, Hentze MW. Related Articles, Links
Rapid responses to oxidative stress mediated by iron regulatory protein.
EMBO J. 1995 Jun 15;14(12):2917-24.

cAMP:
Cell. 2004 Nov 24;119(5):615-27. Structural basis of ligand activation in a cyclic nucleotide regulated potassium channel.

Clayton GM, Silverman WR, Heginbotham L, Morais-Cabral JH.

Here we describe the initial functional characterization of a cyclic nucleotide regulated ion channel from the bacterium Mesorhizobium loti and present two structures of its cyclic nucleotide binding domain, with and without cAMP. The domains are organized as dimers with the interface formed by the linker regions that connect the nucleotide binding pocket to the pore domain. Together, structural and functional data suggest the domains form two dimers on the cytoplasmic face of the channel. We propose a model for gating in which ligand binding alters the structural relationship within a dimer, directly affecting the position of the adjacent transmembrane helices.

Neuron. 1994 May;12(5):1097-109. Regulation of Shaker K+ channel inactivation gating by the cAMP-dependent protein kinase

Variant code:
1-KefA,B,C,G,F, TrkA,MSC,kup.
Other numbers: variations of lesser set of functions